2,4,6-tris(2,4,6-tribromophenoxy)-1,3,5-triazine
Gallus gallus, Comparative Toxicogenomics Database, MeSH C000591795

2,4,6-tris(2,4,6-tribromophenoxy)-1,3,5-triazine results in decreased expression of mRNA:
- ACSL5, AOC1, BATF3, CYP3A7, FGF19, HMOX1, IL16, LBFABP, LSS, SCD, SLCO1A2, THRSP (PMID 30133003)

2,4,6-tris(2,4,6-tribromophenoxy)-1,3,5-triazine results in increased expression of mRNA:
- ALAS1, CYP1A4, FGA, IGF1, MT4, PDK4 (PMID 30133003)
